FCER1G: innate immunity interactions
Curated in InnateDB. Organism: Homo sapiens.

Complex of 3 interactors (physical association). anti bait coimmunoprecipitation, natural killer cell, PMID 15778339
Complex of 3 interactors (physical association). anti tag coimmunoprecipitation, B cell, Burkitt lymphoma cell line, PMID 18292514; anti bait coimmunoprecipitation, natural killer cell, PMID 15778339
Complex of 3 interactors (physical interaction). anti tag coimmunoprecipitation, PMID 15845448; anti bait coimmunoprecipitation, PMID 15642744
ELF1 interacts with FCER1G (physical association; FCER1G dna). unspecified method, PMID 17878388; electrophoretic mobility supershift assay, T cell, T-lymphocyte cell line, PMID 18378679; chromatin immunoprecipitation assay, T cell, T-lymphocyte cell line, PMID 18378679
GABPA interacts with FCER1G (physical association; FCER1G dna). electrophoretic mobility supershift assay, T cell, T-lymphocyte cell line, PMID 18378679; chromatin immunoprecipitation assay, T cell, T-lymphocyte cell line, PMID 18378679
GABPB1 interacts with FCER1G (physical association; FCER1G dna). electrophoretic mobility supershift assay, T cell, T-lymphocyte cell line, PMID 18378679
PLCG2 physically interacts with FCER1G (physical interaction). coimmunoprecipitation, platelet, blood, PMID 10469124
SP1 interacts with FCER1G (physical association; FCER1G dna). electrophoretic mobility supershift assay, T cell, T-lymphocyte cell line, PMID 18378679
SYK physically interacts with FCER1G (physical interaction). gst pull down, platelet, blood, PMID 8663460; coimmunoprecipitation, platelet, blood, PMID 8663460; pull down, PMID 8071371; far western blotting, basophilic leukemia cell line, PMID 8071371